OPI3 (SGD:S000003834)
Organism: Saccharomyces cerevisiae S288C
Type: Gene Ontology causal activity model

Annotated activities:
- OPI3 acts in phosphatidylcholine biosynthetic process [direct assay: PMID 2445736]
- OPI3 has phosphatidyl-N-methylethanolamine N-methyltransferase activity [mutant phenotype: PMID 2684666]
Other statements:
- OPI3 (located in cell periphery) [high throughput direct assay: PMID 26928762]
- OPI3 (located in endoplasmic reticulum) [high throughput direct assay: PMID 26928762]
- OPI3 (located in mitochondrion) [high throughput direct assay: PMID 16823961]